Pyridoxal 5'-phosphate biosynthesis in Thermotoga sp. (strain RQ2)

Class: Cofactor biosynthesis

Member: Pyridoxal 5'-phosphate synthase subunit PdxS, gene pdxS (TRQ2_0462), UniProt B1L920, EC 4.3.3.6
  aldehydo-D-ribose 5-phosphate + D-glyceraldehyde 3-phosphate + L-glutamine = pyridoxal 5'-phosphate + L-glutamate + phosphate + 3 H2O + H(+) [RHEA:31507]
  Evidence for the pathway: by sequence model
Member: Pyridoxal 5'-phosphate synthase subunit PdxT, gene pdxT (TRQ2_0463), UniProt B1L921, EC 4.3.3.6, 3.5.1.2
  aldehydo-D-ribose 5-phosphate + D-glyceraldehyde 3-phosphate + L-glutamine = pyridoxal 5'-phosphate + L-glutamate + phosphate + 3 H2O + H(+) [RHEA:31507]
  L-glutamine + H2O = L-glutamate + NH4(+) [RHEA:15889]
  Function: Catalyzes the hydrolysis of glutamine to glutamate and ammonia as part of the biosynthesis of pyridoxal 5'-phosphate. The resulting ammonia molecule is channeled to the active site of PdxS.
  Evidence for the pathway: by sequence model
